# Developmental delay, language impairment, and ocular abnormalities
KEGG disease H03042
Category: Congenital malformation

Developmental delay, language impairment, and ocular abnormalities (DEVLO) is a neurodevelopmental disorder characterized by significant speech impairment, mild motor delays, microcephaly, and variable ocular abnormalities. It is caused by heterozygous mutations in the ARPC4 gene, which encodes a subunit of the ARP2/3 actin polymerization complex.

Genes:
- ARPC4 (actin related protein 2/3 complex subunit 4)

Pathways:
- Cadherin signaling (hsa04519)

Networks:
- Cadherin signaling (nt06549)

Classification:
- Human diseases in ICD-11 classification > 20 Developmental anomalies > Multiple developmental anomalies or syndromes > LD2F  Syndromes with multiple structural anomalies, without predominant body system involvement
- Pathway-based classification of diseases > Cellular processes > nt06549  Cadherin signaling

Cross-references:
- ICD-11: LD2F.Y
- OMIM: 620141

References:
- Laboy Cintron D et al. A recurrent, de novo pathogenic variant in ARPC4 disrupts actin filament formation and causes microcephaly and speech delay. HGG Adv 3:100072 (2022) doi:10.1016/j.xhgg.2021.100072
